Sirolimus
Cricetulus griseus, Comparative Toxicogenomics Database, MeSH D020123

Interactions in context:
- Sirolimus inhibits the reaction [EGF protein results in increased activity of RPS6KB1 protein] (PMID 12960407)
- Sirolimus inhibits the reaction [EGF protein results in increased phosphorylation of RPS6KB1 protein] (PMID 12960407)
